PTGDR2: pathway-derived functional interactions
Reactome functional interaction network. Organism: Homo sapiens.

- PTGDR2 is functionally linked, without direction, to [same complex, shared input] GNAI1, GNAI2, GNAI3, GNAT3, GNB1, GNG2.
- PTGDR2 is inhibited by (-) [inhibition] GPSM1, GPSM3.